NPFFR2
Type: protein
Organism: Homo sapiens
Identifier: Q9Y5X5
Protein name: Neuropeptide FF receptor 2

Curated causal relations that act on it:
- NPFF (Pro-FMRFamide-related neuropeptide FF) up-regulates NPFFR2 by binding.
  Evidence (PMID 11024015; Homo sapiens): Npff specifically bound to npff1 (k(d) = 1.13 nm) and npff2 (k(d) = 0.37 nm), and both receptors were activated by npff in a variety of heterologous expression systems
- neuropeptide FF receptor agonist (small molecule) up-regulates the activity of NPFFR2 by chemical activation.
  Evidence (PMID 31160049; Homo sapiens, HEK-293A cell; Ligand-GPCR dataset): Here we systematically quantified ligand-induced interactions between 148 GPCRs and all 11 unique G alpha subunit C-termini. For each receptor, we probed chimeric G alpha subunit activation via a transforming growth factor-alpha (TGF alpha) shedding response in HEK293 cells lacking endogenous Gq/11- and G12/13- signaling.   We defined positive coupling if any member of the subfamily scored LogRAi ≥ -1 and negative coupling if all of the members scored LogRAi < -1 (Figure 3A-B). ROC analysis gives AUC = 0.78 (Figure S4A) when considering high-confidence known coupling data and suggested a threshold of LogRAi ≥ -1.0 for defining true couplings.   The score associated to this interaction has a LogRAi ≥ -1.0.